3-((3-trifluoromethyl)phenyl)-5-((3-carboxyphenyl)methylene)-2-thioxo-4-thiazolidinone
Homo sapiens, Comparative Toxicogenomics Database, MeSH C482900

3-((3-trifluoromethyl)phenyl)-5-((3-carboxyphenyl)methylene)-2-thioxo-4-thiazolidinone results in increased expression of mRNA:
- ENG, SERPINE1, TGFB1 (PMID 30806029)

3-((3-trifluoromethyl)phenyl)-5-((3-carboxyphenyl)methylene)-2-thioxo-4-thiazolidinone results in decreased activity of protein:
- CFTR (PMID 15131065)

3-((3-trifluoromethyl)phenyl)-5-((3-carboxyphenyl)methylene)-2-thioxo-4-thiazolidinone results in increased activity of protein:
- CFTR (PMID 15001557)

Interactions in context:
- 3-((3-trifluoromethyl)phenyl)-5-((3-carboxyphenyl)methylene)-2-thioxo-4-thiazolidinone inhibits the reaction [Adenosine Triphosphate promotes the reaction [CFTR protein results in increased export of Chlorides]] (PMID 20675434)
- 3-((3-trifluoromethyl)phenyl)-5-((3-carboxyphenyl)methylene)-2-thioxo-4-thiazolidinone inhibits the reaction [CFTR protein results in increased export of Chlorides] (PMID 20675434)
- 3-((3-trifluoromethyl)phenyl)-5-((3-carboxyphenyl)methylene)-2-thioxo-4-thiazolidinone inhibits the reaction [[[Colforsin co-treated with Genistein] results in increased activity of CFTR protein] which results in increased transport of Iodides] (PMID 18230692)
- 3-((3-trifluoromethyl)phenyl)-5-((3-carboxyphenyl)methylene)-2-thioxo-4-thiazolidinone inhibits the reaction [Methacholine Chloride promotes the reaction [CFTR protein results in increased export of Chlorides]] (PMID 20675434)
- 3-((3-trifluoromethyl)phenyl)-5-((3-carboxyphenyl)methylene)-2-thioxo-4-thiazolidinone inhibits the reaction [Nimodipine results in increased activity of CFTR protein] (PMID 33872679)
- 3-((3-trifluoromethyl)phenyl)-5-((3-carboxyphenyl)methylene)-2-thioxo-4-thiazolidinone inhibits the reaction [tetramethylpyrazine results in increased activity of CFTR protein] (PMID 15763242)
- 3-((3-trifluoromethyl)phenyl)-5-((3-carboxyphenyl)methylene)-2-thioxo-4-thiazolidinone inhibits the reaction [Colforsin results in increased secretion of LYZ protein] (PMID 15234967)

Effects on cell and tissue processes:
- 3-((3-trifluoromethyl)phenyl)-5-((3-carboxyphenyl)methylene)-2-thioxo-4-thiazolidinone inhibits the reaction [[Nimodipine results in increased activity of CFTR protein] which results in increased chloride transmembrane transport], in Thyroid Gland, Cell Line (PMID 33872679)
- 3-((3-trifluoromethyl)phenyl)-5-((3-carboxyphenyl)methylene)-2-thioxo-4-thiazolidinone inhibits the reaction [Colforsin promotes the reaction [Resveratrol results in increased chloride transport]], in Nose, Epithelial Cells (PMID 25946147)
- 3-((3-trifluoromethyl)phenyl)-5-((3-carboxyphenyl)methylene)-2-thioxo-4-thiazolidinone inhibits the reaction [Colforsin results in increased chloride transport], in Nose, Epithelial Cells (PMID 25946147)
- Oxygen deficiency affects the reaction [3-((3-trifluoromethyl)phenyl)-5-((3-carboxyphenyl)methylene)-2-thioxo-4-thiazolidinone inhibits the reaction [Colforsin results in increased chloride transport]], in Nose, Epithelial Cells (PMID 25946147)
